Organism: Synechococcus sp. (strain JA-2-3B'a(2-13)) (Cyanobacteria bacterium Yellowstone B-Prime)

Member: Guanylate kinase, gene gmk (CYB_0056), UniProt Q2JQ59, EC 2.7.4.8
  GMP + ATP = GDP + ADP [RHEA:20780]
  dZMP + ATP = dZDP + ADP [RHEA:67640]
  Location: Cytoplasm
  Evidence for the pathway: by similarity
Member: Nucleoside diphosphate kinase, gene ndk (CYB_0270), UniProt Q2JPL4, EC 2.7.4.6
  dZDP + ATP = dZTP + ADP [RHEA:67644]
  a 2'-deoxyribonucleoside 5'-diphosphate + ATP = a 2'-deoxyribonucleoside 5'-triphosphate + ADP [RHEA:44640]
  a ribonucleoside 5'-diphosphate + ATP = a ribonucleoside 5'-triphosphate + ADP [RHEA:18113]
  Cofactors: Mg(2+)
  Location: Cytoplasm
  Evidence for the pathway: by similarity

Pathway: Purine metabolism in Synechococcus sp. (strain JA-2-3B'a(2-13)) (Cyanobacteria bacterium Yellowstone B-Prime).
